1-deoxy-D-xylulose 5-phosphate biosynthesis in Bacillus anthracis

Class: Metabolic intermediate biosynthesis

Sub-pathway: 1-deoxy-D-xylulose 5-phosphate from D-glyceraldehyde 3-phosphate and pyruvate
Step 1 of 1: 1-deoxy-D-xylulose-5-phosphate synthase, gene dxs (BA_4400), UniProt Q81M54, EC 2.2.1.7
  D-glyceraldehyde 3-phosphate + pyruvate + H(+) = 1-deoxy-D-xylulose 5-phosphate + CO2 [RHEA:12605]
  Cofactors: Mg(2+), thiamine diphosphate
  Function: Catalyzes the acyloin condensation reaction between C atoms 2 and 3 of pyruvate and glyceraldehyde 3-phosphate to yield 1-deoxy-D-xylulose-5-phosphate (DXP).
  Evidence for the pathway: by sequence model
